Hedgehog/GLI Signaling Pathway: Transduction, Regulation, and Implications for Disease
Hedgehog/GLI Signaling Pathway: Transduction, Regulation, and Implications for Disease. Ashley N. Sigafoos, et al. Cancers (Basel). 2021 Jul;13(14):3410. PMC8304605, F1

Activation of the Hh/GLI signaling pathway. Left panel: In the absence of ligand binding, PTCH exerts repressive effects on SMO. GLI transcription factors are sequestered by SUFU and phosphorylated by PKA, CK1, and GSK3β, marking them for proteolytic cleavage. The cleavage of the C-terminal domain creates GLIr, the repressor form of the transcription factor. GLIr then translocates into the nucleus and represses the transcription of Hh/GLI target genes. Right panel: Hh ligand binding to the extracellular domain of PTCH inhibits the receptor, relieving the repressive effects on SMO. SMO then inhibits the sequestration by SUFU and phosphorylation by PKA, CK1, and GSK3β, sparing GLI from proteolytic cleavage. The full-length form of GLI is a transcriptional activator that translocates into the nucleus and promotes the transcription of Hh/GLI target genes such as PTCH1, GLI1, BCL2, Cyclin D1, IGFL1, HOXD8, and WNT. The canonical Hh/GLI signaling pathway is most typically restricted to the primary cilium, however aberrant activation of this pathway may occur in alternate cellular compartments such as the cell membrane.

Automatic matches of the figure's words to Homo sapiens gene names (unchecked): GSK3B, SUFU, SMO, PTCH1, BCL2, IGFL1
Automatic matches of the figure's words to Mus musculus gene names (unchecked): Gsk3b, Sufu, Smo, Gli1, Ptch1, Bcl2, Ccnd1
